Complex: Calcium release-activated calcium channel
Organism: Drosophila melanogaster
Complex Portal accession: CPX-2402
Also called: CRAC-C complex

Ca[2+] release-activated Ca[2+] channel which functions in store-operated Ca[2+] entry, a mechanism for Ca[2+] entry across the plasma membrane modulated by intracellular (mainly endoplasmic reticulum) Ca[2+] stores.

Properties: Orai forms a probable hexamer arranged with three-fold symmetry. Each subunit consists of four transmembrane helices (TM1- 4) and a C-terminal helical cytosolic extension of TM4 (TM4e). Six innermost TM1s are arranged practically perpendicular to the plasma membrane, forming a single narrow pore at the center. The TM2 and TM3 helices form a middle ring that encloses the pore formed by TM1, and this structure is surrounded by the outermost TM4 helices. After ER Ca2+ store depletion, Ca2+ dissociates from the EF hand and the sterile alpha motif domain of STIM1. The N-terminus of STIM1 dimerizes to drive the conformational change of the CC1 region, eliciting the release of the SOAR domain. The SOAR then associates and activates the Orai channel allowing extracellular Ca2+ to permeate by being pushed by extracellular Ca2+ and pulled by intracellular anions.

Gene Ontology: plasma membrane (GO:0005886); calcium channel complex (GO:0034704); store-operated calcium entry (GO:0002115); store-operated calcium channel activity (GO:0015279)

Components:
- Stim (Stromal interaction molecule homolog, UniProt P83094)
- Orai (Calcium release-activated calcium channel protein 1, UniProt Q9U6B8), 6 copies

Evidence: physical interaction evidence used in manual assertion (ECO:0000353); intact:EBI-15597630
References: PMID 15866891, PMID 34831285, PMID 33252040, PMID 22100727, PMID 24213636, PMID 16751269